# 3-sulfinopropanoyl-CoA sulfinohydrolase
KEGG reaction R10974

Equation:
3-Sulfinopropanoyl-CoA + H2O <=> Propanoyl-CoA + Sulfite

Compounds:
  H2O (C00001, H2O)
  Sulfite (C00094, H2SO3)
  Propanoyl-CoA (C00100, C24H40N7O17P3S)
  3-Sulfinopropanoyl-CoA (C20987, C24H40N7O19P3S2)

Substrate-product pairs:
  Propanoyl-CoA / 3-Sulfinopropanoyl-CoA (RC03318)

Enzymes:
  3-sulfinopropanoyl-CoA desulfinase (EC 3.13.1.4)

Cross-references:
  RHEA: 41627
